A KEGG ortholog group

Pathways:
  Ribosome (map03010)

Functional classification:
  KEGG Orthology (KO) > Brite Hierarchies > Protein families: genetic information processing > Ribosome
  Ribosome > Ribosomal proteins > Mitochondria/ Chloroplast > Small subunit
  Ribosome > Ribosomal proteins > Bacteria > Small subunit
  Ribosome > Ribosomal proteins > Archaea > Small subunit
  Ribosomal proteins [br01610.html] > Ribosomal proteins in prokaryotes and eukaryotes

This ortholog is small subunit ribosomal protein S9.
KEGG ortholog K02996
Symbol: RP-S9, MRPS9, rpsI

Genes in model organisms:
  Homo sapiens (human): MRPS9
  Mus musculus (house mouse): Mrps9
  Drosophila melanogaster (fruit fly): mRpS9
  Caenorhabditis elegans (nematode): mrps-9
  Saccharomyces cerevisiae (budding yeast): MRPS9
  Arabidopsis thaliana (thale cress): RPS9, AT3G49080
  Escherichia coli K-12 MG1655: rpsI
  Bacillus subtilis subsp. subtilis 168: rpsI
  Rattus norvegicus (rat): Mrps9
  Danio rerio (zebrafish): mrps9
  Schizosaccharomyces pombe (fission yeast): mrps9
  Oryza sativa japonica (Japanese rice): 4334247, 4344162
  Mycobacterium tuberculosis H37Rv: rpsI
  Pseudomonas aeruginosa PAO1: rpsI
  Synechocystis sp. PCC 6803: rps9

Cross-references:
  COG: COG0103
  GO: 0005763 0022627

References:
  Bubunenko M et al. Essentiality of ribosomal and transcription antitermination proteins analyzed by systematic gene replacement in Escherichia coli. J Bacteriol 189:2844-53 (2007) doi:10.1128/JB.01713-06
